Modelling the Action Potential of Mouse Ventricular Myocytes (CellML model)

Publication: PMID 15142845

Version 04 was created by Penny Noble from Oxford University and is known to run in COR and PCEnv. This model represents the SEPTAL CELL variant as described in Bondarenko et al.'s 2004 paper. There is currently an issue with the INa in this model - a fixed version is pending.
Mathematical models, which describe cardiac action potentials, have been a valuable tool in enhancing our understanding of the molecular mechanisms which underlie the physiological processes. The earliest cardiac models were based on the pioneering work of Hodgkin and Huxley, who in 1952 published a mathematical model which described the Na+ and K+ currents in the giant squid axon (for more details, please see The Hodgkin-Huxley Squid Axon Model, 1952). Over time, advances in experimental techniques have allowed more detailed physiological data to be produced. In turn this has been used to build more biologically realistic, detailed mathematical models which include more complex ionic currents and fluxes.
A diverse array of models have been developed in order to address the wide range of action potential behaviours observed in different species and regions of the heart. These include:
Ventricular Myocytes
Atrial Myocytes
Purkinje Fibres
Pacemaker Cells
Rabbit
Guinea-pig
Bullfrog
Human
Variation in the shape and duration of the action potential is often due to differences in species and the region of the heart - as opposed to the size of the heart per se. There is a great diversity in the anatomical and electrophysiological features of myocytes from different species, such as the transverse tubules, Ca2+ handling systems, and the specific properties of the ionic currents.
In the Bondarenko et al. 2004 publication described here, the authors develop a computer model of the mouse ventricular action potential (see below). The model includes parameters for both the apex and the septum regions of the heart (the apex parameters have been substituted into the CellML version of the model described in ), and this helps to illustrate how there are regional differences in myocyte repolarisation in the mouse heart. The model is based on recent experimental data from adult mice experiments. The model contains transmembrane pumps, currents and exchangers, as well as a detailed description of the Ca2+ handling system. Where possible, Markov models (see below) have been used to represent the molecular function and structure of ion channels.
The complete original paper reference is cited below:
A Computer Model of the Action Potential of the Mouse Ventricular Myocytes , Vladimir E. Bondarenko, Gyula P. Szigeti, Glenna C. L. Bett, Song-Jung Kim, and Randall L. Rasmusson, 2004, American Journal of Physiology A PDF version of the article is available to subscribers ahead of print on the American Journal of Physiology website.) PubMed ID: 15142845

Component membrane
  values: V = -82.4202 millivolt, Cm = 1 microF per cm2, Vmyo = 2.584e-05 microlitre, VJSR = 1.2e-07 microlitre, VNSR = 2.098e-06 microlitre, Vss = 1.485e-09 microlitre, Acap = 0.0001534 cm2, Ko = 5400 micromolar, Nao = 140000 micromolar, Cao = 1800 micromolar, R = 8.314 joule per mole kelvin, T = 298 kelvin, F = 96.5 coulomb per millimole
  i_stim = {-80 if time >= 20 and time <= 20.5; otherwise 0}
  d(V)/dtime = (-(i_CaL + i_pCa + i_NaCa + i_Cab + i_Na + i_Nab + i_NaK + i_Kto_f + i_Kto_s + i_K1 + i_Ks + i_Kur + i_Kss + i_Kr + i_ClCa + i_stim)) / Cm
Component calcium_concentration
  values: Cai = 0.115001 micromolar, Cass = 0.115001 micromolar, CaJSR = 1299.5 micromolar, CaNSR = 1299.5 micromolar, CMDN_tot = 50 micromolar, CSQN_tot = 15000 micromolar, Km_CMDN = 0.238 micromolar, Km_CSQN = 800 micromolar
  d(Cai)/dtime = Bi * (J_leak + J_xfer - (J_up + J_trpn + (i_Cab + i_pCa - 2 * i_NaCa) * Acap * Cm / (2 * Vmyo * F)))
  d(Cass)/dtime = Bss * (J_rel * VJSR / Vss - (J_xfer * Vmyo / Vss + i_CaL * Acap * Cm / (2 * Vss * F)))
  d(CaJSR)/dtime = BJSR * (J_tr - J_rel)
  d(CaNSR)/dtime = (J_up - J_leak) * Vmyo / VNSR - J_tr * VJSR / VNSR
  Bi = (1 + CMDN_tot * Km_CMDN / (Km_CMDN + Cai)^2)^(-1)
  Bss = (1 + CMDN_tot * Km_CMDN / (Km_CMDN + Cass)^2)^(-1)
  BJSR = (1 + CSQN_tot * Km_CSQN / (Km_CSQN + CaJSR)^2)^(-1)
Component calcium_fluxes
  values: k_plus_htrpn = 0.00237 per micromolar millisecond, k_minus_htrpn = 3.2e-05 per millisecond, k_plus_ltrpn = 0.0327 per micromolar millisecond, k_minus_ltrpn = 0.0196 per millisecond, P_RyR = 0, v1 = 4.5 per millisecond, tau_tr = 20 millisecond, v2 = 1.74e-05 per millisecond, tau_xfer = 8 millisecond, v3 = 0.45 micromolar per millisecond, Km_up = 0.5 micromolar
  J_rel = v1 * (P_O1 + P_O2) * (CaJSR - Cass) * P_RyR
  J_tr = (CaNSR - CaJSR) / tau_tr
  J_xfer = (Cass - Cai) / tau_xfer
  J_leak = v2 * (CaNSR - Cai)
  J_up = v3 * Cai^2 / (Km_up^2 + Cai^2)
  J_trpn = k_plus_htrpn * Cai * (HTRPN_tot - HTRPN_Ca) + k_plus_ltrpn * Cai * (LTRPN_tot - LTRPN_Ca) - (k_minus_htrpn * HTRPN_Ca + k_minus_ltrpn * LTRPN_Ca)
  d(P_RyR)/dtime = (-0.04) * P_RyR - 0.1 * i_CaL / i_CaL_max * exp((-(V - 5)^2) / 648)
Component calcium_buffering
  values: LTRPN_tot = 70 micromolar, HTRPN_tot = 140 micromolar, LTRPN_Ca = 11.2684 micromolar, HTRPN_Ca = 125.29 micromolar
  d(LTRPN_Ca)/dtime = k_plus_ltrpn * Cai * (LTRPN_tot - LTRPN_Ca) - k_minus_ltrpn * LTRPN_Ca
  d(HTRPN_Ca)/dtime = k_plus_htrpn * Cai * (HTRPN_tot - HTRPN_Ca) - k_minus_htrpn * HTRPN_Ca
Component ryanodine_receptors
  values: P_O1 = 1.49102e-05, P_O2 = 9.51726e-11, P_C2 = 0.00016774, k_plus_a = 0.006075 micromolar4 per millisecond, k_minus_a = 0.07125 per millisecond, k_plus_b = 0.00405 micromolar3 per millisecond, k_minus_b = 0.965 per millisecond, k_plus_c = 0.009 per millisecond, k_minus_c = 0.0008 per millisecond, m = 3, n = 4
  d(P_O1)/dtime = k_plus_a * Cass^n * P_C1 + k_minus_b * P_O2 + k_minus_c * P_C2 - (k_minus_a * P_O1 + k_plus_b * Cass^m * P_O1 + k_plus_c * P_O1)
  P_C1 = 1 - (P_C2 + P_O1 + P_O2)
  d(P_O2)/dtime = k_plus_b * Cass^m * P_O1 - k_minus_b * P_O2
  d(P_C2)/dtime = k_plus_c * P_O1 - k_minus_c * P_C2
Component L_type_calcium_current
  values: i_CaL_max = 7 picoA per picoF, E_CaL = 63 millivolt, g_CaL = 0.1729 milliS per microF, O = 9.30308e-19, C2 = 0.000124216, C3 = 5.78679e-09, C4 = 1.19816e-13, I1 = 4.97923e-19, I2 = 3.45847e-14, I3 = 1.85106e-14, Kpcb = 0.0005 per millisecond, Kpc_max = 0.23324 per millisecond, Kpc_half = 20 micromolar
  i_CaL = g_CaL * O * (V - E_CaL)
  d(O)/dtime = alpha * C4 + Kpcb * I1 + 0.001 * (alpha * I2 - Kpcf * O) - (4 * beta * O + gamma * O)
  C1 = 1 - (O + C2 + C2 + C3 + C4 + I1 + I2 + I3)
  d(C2)/dtime = 4 * alpha * C1 + 2 * beta * C3 - (beta * C2 + 3 * alpha * C2)
  d(C3)/dtime = 3 * alpha * C2 + 3 * beta * C4 - (2 * beta * C3 + 2 * alpha * C3)
  d(C4)/dtime = 2 * alpha * C3 + 4 * beta * O + 0.01 * (4 * Kpcb * beta * I1 - alpha * gamma * C4) + 0.002 * (4 * beta * I2 - Kpcf * C4) + 4 * beta * Kpcb * I3 - (3 * beta * C4 + alpha * C4 + gamma * Kpcf * C4)
  d(I1)/dtime = gamma * O + 0.001 * (alpha * I3 - Kpcf * I1) + 0.01 * (alpha * gamma * C4 - 4 * beta * Kpcf * I1) - Kpcb * I1
  d(I2)/dtime = 0.001 * (Kpcf * O - alpha * I2) + Kpcb * I3 + 0.002 * (Kpcf * C4 - 4 * beta * I2) - gamma * I2
  d(I3)/dtime = 0.001 * (Kpcf * I1 - alpha * I3) + gamma * I2 + gamma * Kpcf * C4 - (4 * beta * Kpcb * I3 + Kpcb * I3)
  alpha = 0.4 * exp((V + 12) / 10) * (1 + 0.7 * exp((-(V + 40)^2) / 10) - 0.75 * exp((-(V + 20)^2) / 400)) / (1 + 0.12 * exp((V + 12) / 10))
  beta = 0.05 * exp((-(V + 12)) / 13)
  gamma = Kpc_max * Cass / (Kpc_half + Cass)
  Kpcf = 13 * (1 - exp((-(V + 14.5)^2) / 100))
Component calcium_pump_current
  values: i_pCa_max = 1 picoA per picoF, Km_pCa = 0.5 micromolar
  i_pCa = i_pCa_max * Cai^2 / (Km_pCa^2 + Cai^2)
Component sodium_calcium_exchange_current
  values: k_NaCa = 292.8 picoA per picoF, K_mNa = 87500 micromolar, K_mCa = 1380 micromolar, k_sat = 0.1, eta = 0.35
  i_NaCa = k_NaCa * 1 / (K_mNa^3 + Nao^3) * 1 / (K_mCa + Cao) * 1 / (1 + k_sat * exp((eta - 1) * V * F / (R * T))) * (exp(eta * V * F / (R * T)) * Nai^3 * Cao - exp((eta - 1) * V * F / (R * T)) * Nao^3 * Cai)
Component calcium_background_current
  values: g_Cab = 0.000367 milliS per microF
  i_Cab = g_Cab * (V - E_CaN)
  E_CaN = R * T / (2 * F) * ln(Cao / Cai)
Component sodium_concentration
  values: Nai = 14237.1 micromolar
  d(Nai)/dtime = (-(i_Na + i_Nab + 3 * i_NaK + 3 * i_NaCa)) * Acap * Cm / (Vmyo * F)
Component fast_sodium_current
  values: g_Na = 13 milliS per microF, O_Na = 7.13483e-07, C_Na1 = 0.000279132, C_Na2 = 0.020752, I1_Na = 6.73345e-07, I2_Na = 1.55787e-09, IF_Na = 0.000153176, IC_Na2 = 0.0113879, IC_Na3 = 0.34278
  i_Na = g_Na * O_Na * (V - E_Na)
  E_Na = R * T / F * ln((0.9 * Nao + 0.1 * Ko) / (0.9 * Nai + 0.1 * Ki))
  C_Na3 = 1 - (O_Na + C_Na1 + C_Na2 + IF_Na + I1_Na + I2_Na + IC_Na2 + IC_Na3)
  d(C_Na2)/dtime = alpha_Na11 * C_Na3 + beta_Na12 * C_Na1 + alpha_Na3 * IC_Na2 - (beta_Na11 * C_Na2 + alpha_Na12 * C_Na2 + beta_Na3 * C_Na2)
  d(C_Na1)/dtime = alpha_Na12 * C_Na2 + beta_Na13 * O_Na + alpha_Na3 * IF_Na - (beta_Na12 * C_Na1 + alpha_Na13 * C_Na1 + beta_Na3 * C_Na1)
  d(O_Na)/dtime = alpha_Na13 * C_Na1 + beta_Na2 * IF_Na - (beta_Na13 * O_Na + alpha_Na2 * O_Na)
  d(IF_Na)/dtime = alpha_Na2 * O_Na + beta_Na3 * C_Na1 + beta_Na4 * I1_Na + alpha_Na12 * IC_Na2 - (beta_Na2 * IF_Na + alpha_Na3 * IF_Na + alpha_Na4 * IF_Na + beta_Na12 * IF_Na)
  d(I1_Na)/dtime = alpha_Na4 * IF_Na + beta_Na5 * I2_Na - (beta_Na4 * I1_Na + alpha_Na5 * I1_Na)
  d(I2_Na)/dtime = alpha_Na5 * I1_Na - beta_Na5 * I2_Na
  d(IC_Na2)/dtime = alpha_Na11 * IC_Na3 + beta_Na12 * IF_Na + beta_Na3 * IC_Na2 - (beta_Na11 * IC_Na2 + alpha_Na12 * IC_Na2 + alpha_Na3 * IC_Na2)
  d(IC_Na3)/dtime = beta_Na11 * IC_Na2 + beta_Na3 * C_Na3 - (alpha_Na11 * IC_Na3 + alpha_Na3 * IC_Na3)
  alpha_Na11 = 3.802 / (0.1027 * exp((-(V + 2.5)) / 17) + 0.2 * exp((-(V + 2.5)) / 150))
  alpha_Na12 = 3.802 / (0.1027 * exp((-(V + 2.5)) / 15) + 0.23 * exp((-(V + 2.5)) / 150))
  alpha_Na13 = 3.802 / (0.1027 * exp((-(V + 2.5)) / 12) + 0.25 * exp((-(V + 2.5)) / 150))
  beta_Na11 = 0.1917 * exp((-(V + 2.5)) / 20.3)
  beta_Na12 = 0.2 * exp((-(V - 2.5)) / 20.3)
  beta_Na13 = 0.22 * exp((-(V - 7.5)) / 20.3)
  alpha_Na3 = 7e-07 * exp((-(V + 7)) / 7.7)
  beta_Na3 = 0.0084 + 2e-05 * (V + 7)
  alpha_Na2 = 1 / (0.188495 * exp((-(V + 7)) / 16.6) + 0.393956)
  beta_Na2 = alpha_Na13 * alpha_Na2 * alpha_Na3 / (beta_Na13 * beta_Na3)
  alpha_Na4 = alpha_Na2 / 1000
  beta_Na4 = alpha_Na3
  alpha_Na5 = alpha_Na2 / 95000
  beta_Na5 = alpha_Na3 / 50
Component sodium_background_current
  values: g_Nab = 0.0026 milliS per microF
  i_Nab = g_Nab * (V - E_Na)
Component potassium_concentration
  values: Ki = 143720 micromolar
  d(Ki)/dtime = (-(i_Kto_f + i_Kto_s + i_K1 + i_Ks + i_Kss + i_Kur + i_Kr - 2 * i_NaK)) * Acap * Cm / (Vmyo * F)
Component fast_transient_outward_potassium_current
  values: g_Kto_f = 0.0798 milliS per microF, ato_f = 0.00265563, ito_f = 0.999977
  i_Kto_f = g_Kto_f * ato_f^3 * ito_f * (V - E_K)
  E_K = R * T / F * ln(Ko / Ki)
  d(ato_f)/dtime = alpha_a * (1 - ato_f) - beta_a * ato_f
  d(ito_f)/dtime = alpha_i * (1 - ito_f) - beta_i * ito_f
  alpha_a = 0.18064 * exp(0.03577 * (V + 30))
  beta_a = 0.3956 * exp((-0.06237) * (V + 30))
  alpha_i = 0.000152 * exp((-(V + 13.5)) / 7) / (0.0067083 * exp((-(V + 33.5)) / 7) + 1)
  beta_i = 0.00095 * exp((V + 33.5) / 7) / (0.051335 * exp((V + 33.5) / 7) + 1)
Component slow_transient_outward_potassium_current
  values: g_Kto_s = 0.0629 milliS per microF, ato_s = 0.000417069, ito_s = 0.998543
  i_Kto_s = g_Kto_s * ato_s * ito_s * (V - E_K)
  d(ato_s)/dtime = (ass - ato_s) / tau_ta_s
  d(ito_s)/dtime = (iss - ito_s) / tau_ti_s
  ass = 1 / (1 + exp((-(V + 22.5)) / 7.7))
  iss = 1 / (1 + exp((V + 45.2) / 5.7))
  tau_ta_s = 0.493 * exp((-0.0629) * V) + 2.058
  tau_ti_s = 270 + 1050 / (1 + exp((V + 45.2) / 5.7))
Component time_independent_potassium_current
  i_K1 = 0.2938 * Ko / (Ko + 210) * (V - E_K) / (1 + exp(0.0896 * (V - E_K)))
Component slow_delayed_rectifier_potassium_current
  values: g_Ks = 0.00575 milliS per microF, nKs = 0.000262753
  i_Ks = g_Ks * nKs^2 * (V - E_K)
  d(nKs)/dtime = alpha_n * (1 - nKs) - beta_n * nKs
  alpha_n = 4.81333e-06 * (V + 26.5) * (1 - exp((-0.128) * (V + 26.5)))
  beta_n = 9.53333e-05 * exp((-0.038) * (V + 26.5))
Component ultra_rapidly_activating_delayed_rectifier_potassium_current
  values: g_Kur = 0.0975 milliS per microF, aur = 0.000417069, iur = 0.998543
  i_Kur = g_Kur * aur * iur * (V - E_K)
  d(aur)/dtime = (ass - aur) / tau_aur
  d(iur)/dtime = (iss - iur) / tau_iur
  tau_aur = 0.493 * exp((-0.0629) * V) + 2.058
  tau_iur = 1200 - 170 / (1 + exp((V + 45.2) / 5.7))
Component non_inactivating_steady_state_potassium_current
  values: g_Kss = 0.0324 milliS per microF, aKss = 0.000417069, iKss = 1
  i_Kss = g_Kss * aKss * iKss * (V - E_K)
  d(aKss)/dtime = (ass - aKss) / tau_Kss
  d(iKss)/dtime = 0
  tau_Kss = 39.3 * exp((-0.0862) * V) + 13.17
Component rapid_delayed_rectifier_potassium_current
  values: g_Kr = 0.078 milliS per microF, O_K = 0.000175298, C_K1 = 0.000992513, C_K2 = 0.000641229, I_K = 3.19129e-05, kb = 0.036778 per millisecond, kf = 0.023761 per millisecond
  i_Kr = g_Kr * O_K * (V - R * T / F * ln((0.98 * Ko + 0.02 * Nao) / (0.98 * Ki + 0.02 * Nai)))
  C_K0 = 1 - (C_K1 + C_K2 + O_K + I_K)
  d(C_K2)/dtime = kf * C_K1 + beta_a1 * O_K - (kb * C_K2 + alpha_a1 * C_K2)
  d(C_K1)/dtime = alpha_a0 * C_K0 + kb * C_K2 - (beta_a0 * C_K1 + kf * C_K1)
  d(O_K)/dtime = alpha_a1 * C_K2 + beta_i * I_K - (beta_a1 * O_K + alpha_i * O_K)
  d(I_K)/dtime = alpha_i * O_K - beta_i * I_K
  alpha_a0 = 0.022348 * exp(0.01176 * V)
  beta_a0 = 0.047002 * exp((-0.0631) * V)
  alpha_a1 = 0.013733 * exp(0.038198 * V)
  beta_a1 = 6.89e-05 * exp((-0.04178) * V)
  alpha_i = 0.090821 * exp(0.023391 * (V + 5))
  beta_i = 0.006497 * exp((-0.03268) * (V + 5))
Component sodium_potassium_pump_current
  values: i_NaK_max = 0.88 picoA per picoF, Km_Nai = 21000 micromolar, Km_Ko = 1500 micromolar
  i_NaK = i_NaK_max * f_NaK * 1 / (1 + (Km_Nai / Nai)^1.5) * Ko / (Ko + Km_Ko)
  f_NaK = 1 / (1 + 0.1245 * exp((-0.1) * V * F / (R * T)) + 0.0365 * sigma * exp((-V) * F / (R * T)))
  sigma = 1 / 7 * (exp(Nao / 67300) - 1)
Component calcium_activated_chloride_current
  values: g_ClCa = 10 milliS per microF, E_Cl = -40 millivolt, Km_Cl = 10 micromolar
  i_ClCa = g_ClCa * O_ClCa * Cai / (Cai + Km_Cl) * (V - E_Cl)
  O_ClCa = 0.2 / (1 + exp((-(V - 46.7)) / 7.8))